Reaction: DIPEPTIDES + Peptides = General-Protein-Substrates + H2O
Not balanced or not checked.
Compounds:
- DIPEPTIDES (MNXM511494; seedM:cpd26871), C4H6N2O3*2, charge 0, SMILES [*]C([NH3+])C(=O)NC([*])C(=O)[O-]
- Peptides (MNXM588971; seedM:cpd27839), *, charge 0, SMILES [*]
- General-Protein-Substrates (MNXM733325; seedM:cpd27149), C4H5N2O3*4, charge 1, SMILES [*][NH2+][C@@H]([*])C(=O)N[C@@H]([*])C(=O)O[*]
- H2O (WATER; mnx:WATER), H2O, charge 0, SMILES [H]O[H]

The same reaction in each source database:
- ModelSEED: H2O + General-Protein-Substrates = DIPEPTIDES + Peptides

Names: X-Pro dipeptidyl-peptidase; 3.4.14.11-RXN.c; PepX; X-prolyl dipeptidyl aminopeptidase; X-prolyl dipeptidyl peptidase; Xaa-Pro dipeptidyl-peptidase
EC numbers: 3.4.14.11 (Xaa-Pro dipeptidyl-peptidase)
Source identifiers: ModelSEED rxn18052
MetaNetX MNXR174416
